Pathway: coenzyme A biosynthesis
Organism: Shewanella denitrificans (strain OS217 / ATCC BAA-1090 / DSM 15013)

Class: Cofactor biosynthesis

Sub-pathway: CoA from (R)-pantothenate
Step 1 of 5: Pantothenate kinase, gene coaA (Sden_0156), UniProt Q12SX3, EC 2.7.1.33
  (R)-pantothenate + ATP = (R)-4'-phosphopantothenate + ADP + H(+) [RHEA:16373]
  Location: Cytoplasm
  Evidence for the pathway: by sequence model
Step 4 of 5: Phosphopantetheine adenylyltransferase, gene coaD (Sden_0208), UniProt Q12SS1, EC 2.7.7.3
  (R)-4'-phosphopantetheine + ATP + H(+) = 3'-dephospho-CoA + diphosphate [RHEA:19801]
  Cofactors: Mg(2+)
  Location: Cytoplasm
  Evidence for the pathway: by sequence model
